# Targets of UBP12

Organism: Saccharomyces cerevisiae S288C
Source: Saccharomyces Genome Database

Repressed targets (2):
- FZO1 (YBR179C), mitofusin: Western blot
- UBP2 (YOR124C), ubiquitin-specific protease UBP2: Western blot; co-immunoprecipitation

Targets with no stated sign (1):
- POL30 (YBR088C), proliferating cell nuclear antigen: mitotic S phase

Regulator gene: YJL197W, putative ubiquitin-specific protease UBP12
